Relations of Homo sapiens PCDHB9 in Comparative Toxicogenomics Database, through Pathway Commons
This database curates links between chemicals and genes. Its gene-to-gene pairs are inferred by rule, often only because both genes are linked to the same chemical, so the cited papers may not show a direct effect.

PCDHB9 is affected by CGP 52608 [PMID 28238834]; benzo[a]pyrene [PMID 27901495]; hydrogen peroxide [PMID 21179406]; silicon dioxide [PMID 25895662]; sunitinib [PMID 31533062]; valproic acid [PMID 29154799].
PCDHB9 is in a complex with RORA.